Type: protein
Organism: Homo sapiens

Curated causal relations that act on it:
CDK1 (Cyclin-dependent kinase 1) up-regulates the activity of [this protein] by phosphorylation at Ser103 (RQDKKDKsRAPISAK).
  Evidence (PMID 31253668): CDK1 contributes to upregulation of [this protein] activity by phosphorylating [this protein] at S103 In conclusion, compared with upregulation of [this protein] expression levels, increased [this protein] activity, which is marked by S103 phosphorylation

KHK (Ketohexokinase) up-regulates the activity of [this protein] by phosphorylation at Thr225 (LVDDMADtCGTICHA).
  Evidence (PMID 29074724): Ketohexokinase-A (KHK-A; also known as fructokinase-A) phosphorylates [this protein] T225 and activates [this protein] by blocking the binding of ADP, AMP, and GDP, which is required for hepatocellular carcinoma development

TBK1 (Serine/threonine-protein kinase TBK1) up-regulates the activity of [this protein] by phosphorylation at Thr228 (DMADTCGtICHAADK).
  Evidence (PMID 34343500; in vitro): Here, we show that ionizing radiation results in TBK1-mediated phosphorylation of phosphoribosyl pyrophosphate synthetase (PRPS)1/2 at T228, thereby enhancing [this protein]/2 catalytic activity and promoting deoxyribonucleotide synthesis.

ADP (chemical) down-regulates the activity of [this protein] by chemical inhibition.
  Evidence (PMID 29074724): [this protein] is inhibited by the nucleotide biosynthesis products ADP, AMP, and GDP

AMP (small molecule) down-regulates the activity of [this protein] by chemical inhibition.
  Evidence (PMID 29074724): [this protein] is inhibited by the nucleotide biosynthesis products ADP, AMP, and GDP

GDP (small molecule) down-regulates the activity of [this protein] by chemical inhibition.
  Evidence (PMID 29074724): [this protein] is inhibited by the nucleotide biosynthesis products ADP, AMP, and GDP

AMPK (complex: PRKAB2, PRKAG1, PRKAA2, PRKAA1, PRKAG3, PRKAG2, PRKAB1) down-regulates the activity of [this protein] by phosphorylation at Ser180 (GGAKRVTsIADRLNV).
  Evidence (PMID 29074724; Homo sapiens, LK-87 cell): We demonstrate here that glucose deprivation or hypoxia results in the AMPK-mediated phosphorylation of phosphoribosyl pyrophosphate synthetase 1 ([this protein]) S180 and PRPS2 S183, leading to conversion of PRPS hexamers to monomers and thereby inhibiting [this protein]/2 activity, nucleotide synthesis, and nicotinamide adenine dinucleotide (NAD) production.

LATS1 (Serine/threonine-protein kinase LATS1) destabilizes [this protein] by phosphorylation at Ser285 (EDKMKHCsKIQVIDI).
  Evidence (PMID 34465890; in vitro): Recruitment of TRAF2 to [this protein]/2 requires phosphorylation of [this protein] S285 or PRPS2 T285, which is mediated by low stiffness-activated large tumor suppressor (LATS)1/2 kinases.LATS1/2-dependent S/T285 phosphorylation is required for [this protein]/2 ubiquitination and degradation at low stiffness.

LATS2 (Serine/threonine-protein kinase LATS2) destabilizes [this protein] by phosphorylation at Ser285 (EDKMKHCsKIQVIDI).
  Evidence (PMID 34465890; in vitro): Recruitment of TRAF2 to [this protein]/2 requires phosphorylation of [this protein] S285 or PRPS2 T285, which is mediated by low stiffness-activated large tumor suppressor (LATS)1/2 kinases.LATS1/2-dependent S/T285 phosphorylation is required for [this protein]/2 ubiquitination and degradation at low stiffness.

PRKAA1 (5'-AMP-activated protein kinase catalytic subunit alpha-1) down-regulates the activity of [this protein] by phosphorylation at Ser180 (GGAKRVTsIADRLNV).
  Evidence (PMID 29074724; Homo sapiens, LK-87 cell): We demonstrate here that glucose deprivation or hypoxia results in the AMPK-mediated phosphorylation of phosphoribosyl pyrophosphate synthetase 1 ([this protein]) S180 and PRPS2 S183, leading to conversion of PRPS hexamers to monomers and thereby inhibiting [this protein]/2 activity, nucleotide synthesis, and nicotinamide adenine dinucleotide (NAD) production.

Regulated entity: PRPS1
Identifier: P60891
Protein name: Ribose-phosphate pyrophosphokinase 1